iJB785: Amino acid metabolism: Valine, Leucine and Isoleucine biosynthesis
Organism: Synechococcus elongatus PCC 7942
21 reactions and 11 genes.

reaction | equation | compartment | EC | gene rule | PMID
Isoleucine transaminase | 2-Oxoglutarate + L-Isoleucine ⇌ (S)-3-Methyl-2-oxopentanoate + L-Glutamate | cytosol | 2.6.1.42 | SYNPCC7942_RS05285 | -
Leucine transaminase | 2-Oxoglutarate + L-Leucine ⇌ 4-Methyl-2-oxopentanoate + L-Glutamate | cytosol | 2.6.1.42, 2.6.1.6, 2.6.1.67 | SYNPCC7942_RS05285 | -
Valine transaminase | 2-Oxoglutarate + L-Valine ⇌ 3-Methyl-2-oxobutanoate + L-Glutamate | cytosol | 2.6.1.42, 2.6.1.6 | SYNPCC7942_RS05285 | -
Valine-pyruvate aminotransferase | 3-Methyl-2-oxobutanoate + L-Alanine → Pyruvate + L-Valine | cytosol | 2.6.1.66 | SYNPCC7942_RS11475 | -
Citramalate synthase | Acetyl-CoA + H2O + Pyruvate → Citramalate + CoA + H+ | cytosol | - | SYNPCC7942_RS02185 or SYNPCC7942_RS07215 | -
Citramalate dehydratase | Citramalate ⇌ Citraconate + H2O | cytosol | - | SYNPCC7942_RS09625 and SYNPCC7942_RS12945 | -
3-methylmalate hydratase | Citraconate + H2O ⇌ D-erythro-3-Methylmalate | cytosol | 4.2.1.35 | SYNPCC7942_RS09625 and SYNPCC7942_RS12945 | -
D-erythro-3-methylmalate: NAD oxidoreductase | NAD+ + D-erythro-3-Methylmalate → 2-Oxobutanoate + CO2 + NADH | cytosol | - | SYNPCC7942_RS07690 | -
2-aceto-2-hydroxybutanoate synthase (step 2) | 2-(alpha-Hydroxyethyl)thiamine diphosphate + 2-Oxobutanoate → (S)-2-Aceto-2-hydroxybutanoate + Thiamine diphosphate | cytosol | - | SYNPCC7942_RS00705 and SYNPCC7942_RS12365 | -
Ketol-acid reductoisomerase | (S)-2-Aceto-2-hydroxybutanoate → (R)-3-Hydroxy-3-methyl-2-oxopentanoate | cytosol | - | SYNPCC7942_RS07915 | -
Ketol-acid reductoisomerase, (R)-2,3-Dihydroxy-3-methylpentanoate forming | (R)-3-Hydroxy-3-methyl-2-oxopentanoate + H+ + NADPH → (R)-2,3-Dihydroxy-3-methylpentanoate + NADP+ | cytosol | - | SYNPCC7942_RS07915 | -
Dihydroxy-acid dehydratase (2,3-dihydroxy-3-methylpentanoate) | (R)-2,3-Dihydroxy-3-methylpentanoate → (S)-3-Methyl-2-oxopentanoate + H2O | cytosol | 4.2.1.9 | SYNPCC7942_RS03210 | -
Acetolactate synthase (step 1) | H+ + Pyruvate + Thiamine diphosphate → 2-(alpha-Hydroxyethyl)thiamine diphosphate + CO2 | cytosol | - | SYNPCC7942_RS00705 and SYNPCC7942_RS12365 | -
Acetolactate synthase (step 2) | 2-(alpha-Hydroxyethyl)thiamine diphosphate + Pyruvate → (S)-2-Acetolactate + Thiamine diphosphate | cytosol | - | SYNPCC7942_RS00705 and SYNPCC7942_RS12365 | -
Ketol-acid reductoisomerase (2,3-dihydroxy-3-methylbutanoate) | (S)-2-Acetolactate + H+ + NADPH → (R)-2,3-Dihydroxy-3-methylbutanoate + NADP+ | cytosol | 1.1.1.86, 1.1.1.383 | SYNPCC7942_RS07915 | -
Dihydroxy-acid dehydratase (2,3-dihydroxy-3-methylbutanoate) | (R)-2,3-Dihydroxy-3-methylbutanoate → 3-Methyl-2-oxobutanoate + H2O | cytosol | 4.2.1.9 | SYNPCC7942_RS03210 | -
2-isopropylmalate synthase | 3-Methyl-2-oxobutanoate + Acetyl-CoA + H2O → 3-Carboxy-3-hydroxy-4-methylpentanoate + CoA + H+ | cytosol | 2.3.3.13 | SYNPCC7942_RS02185 | -
2-isopropylmalate hydratase | 3-Carboxy-3-hydroxy-4-methylpentanoate → 2-Isopropylmaleate + H2O | cytosol | 4.2.1.33 | SYNPCC7942_RS09625 and SYNPCC7942_RS12945 | -
3-isopropylmalate dehydratase | 2-Isopropylmaleate + H2O → 3-Carboxy-2-hydroxy-4-methylpentanoate | cytosol | 4.2.1.33 | SYNPCC7942_RS09625 and SYNPCC7942_RS12945 | -
3-isopropylmalate dehydrogenase | 3-Carboxy-2-hydroxy-4-methylpentanoate + NAD+ → 3-Carboxy-4-methyl-2-oxopentanoate + H+ + NADH | cytosol | 1.1.1.85 | SYNPCC7942_RS07690 | -
2-Oxo-4-methyl-3-carboxypentanoate decarboxylation | 3-Carboxy-4-methyl-2-oxopentanoate + H+ → 4-Methyl-2-oxopentanoate + CO2 | cytosol | 1.1.1.85 | - | -

Genes: SYNPCC7942_RS11475, SYNPCC7942_RS03210, SYNPCC7942_RS02185, SYNPCC7942_RS07915, SYNPCC7942_RS09625, SYNPCC7942_RS12945, SYNPCC7942_RS07690, SYNPCC7942_RS07215, SYNPCC7942_RS00705, SYNPCC7942_RS12365, SYNPCC7942_RS05285